EC 3.4.24.7: interstitial collagenase (BRENDA) (part 5 of 7)
Reaction: Cleavage of the triple helix of collagen at about three-quarters of the length of the molecule from the N-terminus, at Gly775-/-Ile in the alpha1(I) chain. Cleaves synthetic substrates and alpha-macroglobulins at bonds where P1' is a hydrophobic residue
Source tissue in Homo sapiens: bone [Seifter 1971]; fibroblast [Seifter 1971, Schmidt 1986, Bauer 1971, Goldberg 1986, Sottrup-Jensen 1989, Knauper 2001, Fujisawa 2002, Shim 2008, Berry 2009, Bauer 2009, Yang 2009b, Struewing 2009, Shim 2009, Rowe 2011, Kim 2015, Nguyen 2013, Lu 2013, Chen 2015]; skin (cell culture) [Seifter 1971]; synovia (rheumatoid) [Seifter 1971, Bauer 1971]; fibroblast (fibroblasts) [Welgus 1979, Weingarten 1985, Fields 1987]; skin [Welgus 1979, Schmidt 1986, Weingarten 1985, Bauer 1971, Fields 1987, Shibayama 2008, Fineschi 2006, Shim 2008, Almaani 2009, Lee 2009, Yang 2009b, Shim 2009, Moon 2009, Cho 2010, Chen 2015]; gastric mucosa [Wooley 1976]; skin (from the lateral thoracic area of a 230 day fetal calf) [Sudbeck 1992]; culture supernatant (of rheumatoid synovial cells stimulated with rabbit macrophage-conditioned medium) [Lauer-Fields 2001]; muscle (saphenous vein smooth muscle) [Du 2003]; culture supernatant (of interleukin-1-treated dermal fibroblasts) [Stricker 2001]; fibroblast (gingival) [Lin 1991]; skin fibroblast [Galardy 1992]; skin (all-trans retinoic acid suppresses matrix metalloproteinase activity in diabetic skin) [Lateef 2004]; ARPE-19 cell [Limb 2005]; fibroblast (primary cultured corneal and tenon's fibroblast) [Limb 2005]; MIO-M1 cell (Muller glia cell line) [Limb 2005]; prostate cancer cell (MMP-1 is progressively decreased from prostate intraepithelial neoplasia to prostate carcinoma) [Cardillo 2006]; prostate gland (enzyme expression is significantly stronger in the epithelium than in the stroma) [Cardillo 2006]; coronary artery smooth muscle cell (acceleration of matrix metalloproteinase-1 production by oxidized low-sensity lipoprotein and 4-hydroxynonenal) [Akiba 2006]; squamous cell carcinoma cell line (SCL-1 cell. MMP-1 is upregulated 4 h after UVA and 16 h after UVB irradiation of tumor cells. Incubation of cells with the MEK1/2 inhibitor U0126 or the p38 inhibitor SB202190 abolishes the UVA and UVB mediated induction of MMP-1) [Ramos 2004]; fibroblast (production of MMP-1 by keloid fibroblasts is 6fold greater than that of normal dermal fibroblasts. The production of MMP-1 is decreased by addition of TGF-beta1 to cultured keloid fibroblasts, while it is increased when anti-TGF-beta1 antibody is added to the culture) [Fujiwara 2005]; fibroblast (dermal) [Bae 2005, Goffin 2010]; LoVo cell (glycine-extended gastrin renders colon cancer cells more invasive by increasing MMP-I expression via the putative glycine-extended gastrin receptor) [Baba 2004]
Source tissue in Homo sapiens: WiDr cell [Baba 2004]; melanoma cell (VMM5 cells, VMM12cells and VMM39. Constitutive overexpression of collagenase 1 is mediated by the ERK pathway in invasive melanoma cells) [Huntington 2004]; fibroblast (overexpression of phospholipid-hydroperoxide glutathione peroxidase in human dermal fibroblasts abrogates UVA irradiation-induced expression of interstitial collagenase/matrix metalloproteinase-1 by suppression of phosphatidylcholine hydroperoxide-mediated NFkappaB activation and interleukin-6 release) [Wenk 2004]; Caco-2 cell (MMP-1 is upregulated by TGF-beta, EGF and IL-1beta) [Salmela 2004]; enterocyte (MMP-1 is expressed by migrating enterocytes bordering intestinal ulcers. In the fetal gut model, MMP-1 expression by migrating enterocytes is detected) [Salmela 2004]; WiDr cell (MMP-1 is upregulated by EGF) [Salmela 2004]; fibroblast (healthy dermal fibroblasts and cultured Xeroderma pigmentosum-C fibroblasts, increased MMP1 expression in cultured XP-C fibroblasts results from MMP1 mRNA accumulation and enhanced transcriptional activity of the MMP1 gene promoter, overview) [Tucker 2008]; skin (from mammary plastic surgery, MMP1 expression is increased in Xeroderma pigmentosum, a rare, recessively inherited genetic disease characterized by skin cancer proneness and premature aging in photoexposed area, overview) [Tucker 2008]; fibroblast (NHDFs and NB1RGBs) [Shibayama 2008]; melanoma cell (of invasive melanomas) [Blackburn 2007]; fibroblast (primary lung fibroblast cell lines) [Ramos 2007]; lung [Ramos 2007]; fibroblast (dermal, quantitative MMP-1 expression analysis by RT-PCR) [Fineschi 2006]; fibroblast (from lung) [Poulalhon 2006]; WI-26 cell [Poulalhon 2006]; tear [Leonardi 2009]; U-937 cell (presence of high glucose levels and interferon gamma in culture medium have a synergistic effect on the expression of matrix metalloproteinases MMP-1, MMP-9 and interleukin-1beta. High glucose also enhances interferon gamma-induced priming effect on lipopolysaccharide-stimulated MMP-1 secretion. High glucose and interferon gamma exert the synergistic effect on MMP-1 expression by enhancing STAT1 phosphorylation and STAT1 transcriptional activity) [Nareika 2009]; SNU-449 cell (disruption of caveolae by addition of methyl-beta-cyclodextrin results in a dramatic decline in both motility and invasion abilities of cells with concomitant increase in secreted MMP-2 expression and expression levels of MMP-1 and MMP-9) [Cokakli 2009]; SNU-475 cell (disruption of caveolae by addition of methyl-beta-cyclodextrin results in a dramatic decline in both motility and invasion abilities of cells with concomitant increase in secreted MMP-2 expression and expression levels of MMP-1 and MMP-9) [Cokakli 2009]
Source tissue in Homo sapiens: keratinocyte (after hyperglycaemic treatment, expression of matrix metalloproteinase-1 and alpha2beta1 integrin is significantly downregulated) [Lan 2009]; MCF-7 cell (treatment of with 30 mM of 15-deoxy-DELTA12,14-prostaglandin J2 increases the expression of heme oxygenase-1, which precedes the induction of matrix metalloproteinases. The 15-deoxy-DELTA12,14-prostaglandin J2-induced upregulation of MMP-1 is abrogated by the heme oxygenase-1 inhibitor zinc protoporphyrin IX as well as introduction of heme oxygenase-1 short interfering RNA. Heme oxygenase-1 inducers, such as cobalt protoporphyrin IX and hemin, upregulate the expression of MMP-1. Overexpression of heme oxygenase-1 in the MCF-7 cells causes the induction of MMP-1 expression. Treatment with the heme oxygenase-1 inhibitor zinc protoporphyrin IX abolishes the migrative phenotype of 15-deoxy-DELTA12,14-prostaglandin J2-treated MCF-7 cells) [Kim 2009]; MDA-MB-231 cell (treatment of with 30 mM of 15-deoxy-DELTA12,14-prostaglandin J2 increases the expression of heme oxygenase-1, which precedes the induction of matrix metalloproteinases. The 15-deoxy-DELTA12,14-prostaglandin J2-induced upregulation of MMP-1 is abrogated by the heme oxygenase-1 inhibitor zinc protoporphyrin IX as well as introduction of heme oxygenase-1 short interfering RNA. Heme oxygenase-1 inducers, such as cobalt protoporphyrin IX and hemin, upregulate the expression of MMP-1) [Kim 2009]; epithelial ovarian cancer cell (primary epithelial ovarian tumor cell) [Adley 2009]; ES-2 cell (MMP-14 is expressed and active in cultured ES2 cells. ES2 cells also exhibit MMP-dependent invasion of and proliferation within three-dimensional collagen gels) [Adley 2009]; ovary cancer cell (ovarian clear cell carcinoma cell) [Adley 2009]; HT-1080 cell [Packard 2009]; PC-3 cell [Packard 2009]; ulcer tissue (leg ulcer tissue from patients with chronic venous insufficiency) [Beidler 2009]; gingiva [Pietruska 2009, Yen 2009]; saliva (the mean salivary MMP-1 concentration in patients with chronic periodontitis is significantly higher before and after treatment with aprotinin, as compared to healthy subjects) [Pietruska 2009]; intervertebral disc [Genevay 2009]; fibroblast (dermal, primary) [Igata 2010]; neck platysma muscle [Yen 2009]; oral squamous cell carcinoma cell [Yen 2009, Liu 2009a]; OTSCC cell line (UM1 and UM2 are oral tongue squamous cell carcinoma cell lines) [Liu 2009a]; HaCaT II-4 cell (MMP-10 and MMP-1 are up-regulated in HaCaT II-4 cells) [Wilkins-Port 2009]
Source tissue in Homo sapiens: keratinocyte [Wilkins-Port 2009, Struewing 2009, Moon 2009]; plasma (no differences in MMP-1 in the plasma of hypertensive versus normotensive subjects) [Friese 2009]; commercial preparation [Soumetz 2009]; periodontal ligament [Cao 2010]; epidermis [Lee 2009]; keratinocyte (epidermal, primary, from foreskin) [Lee 2009]; DU-145 cell [Yoneda 2010]; prostate cancer cell [Yoneda 2010]; breast cancer cell [Guise 2009, Liu 2009b]; MCF-7 cell [Guise 2009]; MDA-MB-435 cell (high MMP-1 level) [Guise 2009]; overexpression of both ADAMTS1 and MMP-1 together increases osteolytic bone metastases, while overexpression of ADAMTS or MMP-1 alone has no effect [Guise 2009]; commercial preparation (recombinant MMP-1) [Struewing 2009]; endothelial cell (primary) [Struewing 2009]; monocyte (primary) [Li 2010]; U-937 cell (mononuclear phagocytes) [Li 2010]; macrophage (primary, monocyte-derived) [Rand 2009]; brain (in the center of granulomas) [Green 2010]; cell culture [Green 2010]; central nervous system [Green 2010]; microglia [Green 2010]; monocyte [Green 2010]; epithelial lining fluid [Kaner 2009]; lung (alveolar mucosa expression from HIV1+ smokers with early emphysema is significantly higher than in HIV1- smokers with early emphysema. Among the HIV- groups, compared with HIV1- healthy nonsmokers, smoking do not increase aqlveolar mucosa MMP-1 gene expression in HIV1- healthy smokers and HIV1- smokers with early emphysema, independent of whether emphysema is present or not. HIV1+ individuals with early emphysema have significantly increased expression of MMP-1 compared with all 3 groups of HIV1- individuals, including those with early emphysema) [Kaner 2009]; CCD-986Sk cell [Shim 2009]; HaCaT cell (immortalized human keratinocyte cells) [Moon 2009]; fibroblast (gingival, gingival fibroblasts produce MMP-1 in response to inflammatory cytokines, such as TNF and interleukin-1) [Zeldich 2010]; gingiva (connective tissue) [Zeldich 2010]; MMP-1 expression analysis in gingival tissue, overview [Zeldich 2010]; cartilage [Mun 2009]; chondrocyte [Mun 2009, Sun 2010]; SW-1353 cell (a human chondrosarcoma cell line) [Mun 2009]; synovial tissue [Mun 2009]; synoviocyte (fibroblast-like, from rheumatoid arthritis patients) [Mun 2009]; brain (MMP-1 is upregulated in the infarcted tissue compared to healthy control areas) [Cuadrado 2009]; selective cell-dependent MMP secretion [Cuadrado 2009]; commercial preparation (purified MMP-1 from synovial fibroblasts) [Williams 2009]
Source tissue in Homo sapiens: fibroblast (synovial fibroblast) [Williams 2009]; colon (mucosa, immunohistochemic analysis of MMP-1 and TIMP-1 levels, overview. Overall plasma levels of MMP-1 and TIMP-1 in ulcerative colitis patients are significantly higher than those of the control group) [Wang 2009]; plasma (immunohistochemic analysis of MMP-1 and TIMP-1 levels, overview. Overall plasma levels of MMP-1 and TIMP-1 in ulcerative colitis patients are significantly higher than those of the control group) [Wang 2009]; chondrosarcoma cell (cell line JJ, increased MMP1 expression in chondrosarcoma, mechanism, overview) [Sun 2010]; BT-483 cell [Liu 2009b]; MDA-MB-231 cell [Liu 2009b]; extravillous trophoblast [Lian 2010]; fetus [Lian 2010]; MMP-1 is downregulated 4fold during trophoblast differentiation, reduced MMP-1 expression in pre-eclampsia and fetal growth restriction [Lian 2010]; fibroblast (expression of MMP-1 is markedly increased by both onion extract and quercetin in vitro in human skin fibroblasts) [Cho 2010]; fibroblast (dermal fibroblast) [Xia 2013]; fibroblast (primary human neonatal dermal fibroblasts) [Nabai 2015]; commercial preparation (recombinant enzyme) [Solomonov 2016]
Post-translational modification in Homo sapiens: proteolytic modification (procollagenase) [Welgus 1979]; proteolytic modification (procollagenase is activated by trypsin) [Weingarten 1985]; proteolytic modification (the enzyme is secreted in the form of a zymogen, proteolytic activation of procollagenase results in removal of 81 amino acid residues from the amino-terminal portion of the proenzyme) [Goldberg 1986]; proteolytic modification (the propeptide, which comprises 20% of the mass of the proenzyme, is not required for folding to a functional enzyme) [Zhang 1996]; proteolytic modification (procollagenase activated by treatment with trypsin) [Lin 1991]; proteolytic modification (pro-MMP1 is activated by plasmin to active MMP-1) [Wilkins-Port 2009]; proteolytic modification (MMP-1 is activated from a pro-MMP-1 form) [Kaner 2009]
Variants in Homo sapiens: DELTA243-340 (about 10% increase in turnover number and 9% increase in Km-value compared to wild-type enzyme with fTHP-3 as substrate) [Lauer-Fields 2001]; DELTA243-450 (the KM-value for the alpa1(I)772-786 triple-helical peptide is 3.3fold higher than that of the wild-type enzyme, the turnover number for this substrate is 2.5fold higher) [Lauer-Fields 2002]; construction of a chimeric enzyme, the exon 5 chimera, consisting primarily of MMP-1, with the region coded for by exon 5 replaced with the equivalent region of MMP-3, a noncollagenolytic MMP. Unlike MMP-3, the exon 5 chimera is capable of cleaving type I collagen, but the activity is only 2.2% of the trypsin-activated MMP-1. The kinetics for exon 5 chimera cleavage of two synthetic substrates display an MMP-3 phenotype, however, cleavage of gelatin is slightly impaired as compared to the parent enzymes. The KI-values for the exon 5 chimera complexed with synthetic inhibitors and N-terminal TIMP-2 show a more MMP-3-like behaviour. The exon 5 mutant shows a 2.9fold in the ratio of turnover number to Km-value with (7-methoxycoumarin-4-yl)-acetyl-Pro-Leu-Gly-Leu-(3-(2,4-dinitrophenyl)-L-2,3-diaminopropionyl)-Ala-Arg-NH2 [Knauper 2001]; introduction of various lengths of MMP-1 segments into MMP-3, i.e. stromelysin 1, starting from the C-terminal end. MMP-3/MMP-1 chimeras and variants are overexpressed in Escherichia coli, folded from inclusion bodies and isolated as zymogens. The nine residues 183RWTNNFREY191 located between the fifth beta-strand and the second alpha-helix in the catalytic domain of MMP-1 are critical for the expression of collagenolytic activity [Chung 2000]; R183Q/W184W/T185T/N186K/N187D/F188T/R189T/E190G/Y191T (mutation reduces collagenolytic activity about 10fold) [Chung 2000]; Y191T (mutation reduces collagenolytic and gelatinolytic activity about 5fold) [Chung 2000]; MMP-1 enzyme inhibition and downregulation by short hairpin RNA, shRNA, reducing collagenase activity and angiogenesis of melanoma cells, but has no effect on primary tumor growth, xenograft modeling [Blackburn 2007]; E219A (inactive mutant) [Bertini 2009]; identification of a common functional polymorphism in the matrix metalloproteinase-1 gene promoter, 1G or 2G at nucleotide -1607, in individuals with epidermolysis bullosa pruriginosa compared with non-itchy dominant dystrophic epidermolysis bullosa, recessive dystrophic epidermolysis bullosa and healthy controls, overview. Genetic variants of a common functional polymorphism in the matrix metalloproteinase-1 gene promoter do not account for the itchy skin phenotype, overview [Almaani 2009]

References:
[Seifter 1971] Seifter, S.; Harper, E. The collagenases (1971), The Enzymes, 3rd Ed. (Boyer, P. D. , ed. ), 3, 649-697.
[Welgus 1979] Welgus, H.G.; Stricklin, G.P.; Eisen, A.Z.; Bauer, E.A.; Cooney, R.V.; Jeffrey, J.J. A specific inhibitor of vertebrate collagenases produced by human skin fibroblasts (1979), J. Biol. Chem., 254, 1938-1943.
[Schmidt 1986] Schmidt, T.M.; Mayne, R.; Jeffrey, J.J.; Linsenmayer, T.F. Type X collagen contains two cleavage sites for a vertebrate collagenase (1986), J. Biol. Chem., 261, 4184-4189.
[Weingarten 1985] Weingarten, H.; Martin, R.; Feder, J. Synthetic substrates of vertebrate collagenase (1985), Biochemistry, 24, 6730-6734.
[Wooley 1976] Wooley, D.E.; Tucker, J.S.; Green, G.; Evanson, J.M. A neutral collagenase from human gastric mucosa (1976), Biochem. J., 153, 119-126.
[Bauer 1971] Bauer, E.A.; Jeffrey, J.J.; Eisen, A.Z. Preparation of three vertebrate collagenases in pure form (1971), Biochem. Biophys. Res. Commun., 44, 813-818.
[Fields 1987] Fields, G.B.; van Wart, H.E.; Birkedal-Hansen, H. Sequence specificity of human skin fibroblast collagenase. Evidence for the role of collagen structure in determining the collagenase (1987), J. Biol. Chem., 262, 6221-6226.
[Goldberg 1986] Goldberg, G.I.; Wilhelm, S.M.; Kronberger, A.; Bauer, E.A.; Grant, G.A.; Eisen, A.Z. Human fibroblast collagenase. Complete primary structure and homology to an ancogene transformation-induced rat protein (1986), J. Biol. Chem., 261, 6600-6605.
[Sottrup-Jensen 1989] Sottrup-Jensen, L.; Birkedal-Hansen, H. Human fibroblast collagenase-alpha-macroglobulin interactions. Localization of cleavage sites in the bait regions of five mammalian alpha-macroglobulins (1989), J. Biol. Chem., 264, 393-401.
[Sudbeck 1992] Sudbeck, H.D.; Jeffrey, J.J.; Welgus, H.G.; Mecham, R.P.; McCourt, D.; Parks, W.C. Purification and characterization of bovine interstitial collagenase and tissue inhibitor metalloproteinases (1992), Arch. Biochem. Biophys., 293, 370-376.
[Zhang 1996] Zhang, Y.; Gray, R.D. Characterization of folded, intermediate, and unfolded states of recombinant human interstitial collagenase (1996), J. Biol. Chem., 271, 8015-8021.
[Lauer-Fields 2001] Lauer-Fields, J.L.; Broder, T.; Sritharan, T.; Chung, L.; Nagase, H.; Fields, G.B. Kinetic analysis of matrix metalloproteinase activity using fluorogenic triple-helical substrates (2001), Biochemistry, 40, 5795-5803.
[Du 2003] Du, X.; Chand, H.S.; Kisiel, W. Human tissue factor pathway inhibitor-2 does not bind or inhibit activated matrix metalloproteinase-1 (2003), Biochim. Biophys. Acta, 1621, 242-245.
[Lauer-Fields 2002] Lauer-Fields, J.L.; Fields, G.B. Triple-helical peptide analysis of collagenolytic protease activity (2002), Biol. Chem., 383, 1095-1105.
[Knauper 2001] Knauper, V.; Patterson, M.L.; Gomis-Ruth, F.X.; Smith, B.; Lyons, A.; Docherty, A.J.; Murphy, G. The role of exon 5 in fibroblast collagenase (MMP-1) substrate specificity and inhibitor selectivity (2001), Eur. J. Biochem., 268, 1888-1896.
[Chung 2000] Chung, L.; Shimokawa, K.I.; Dinakarpandian, D.; Grams, F.; Fields, G.B.; Nagase, H. Identification of the 183RWTNNFREY191 region as a critical segment of matrix metalloproteinase 1 for the expression of collagenolytic activity (2000), J. Biol. Chem., 275, 29610-29617.
[Stricker 2001] Stricker, T.P.; Dumin, J.A.; Dickeson, S.K.; Chung, L.; Nagase, H.; Parks, W.C.; Santoro, S.A. Structural analysis of the alpha(2) integrin I domain/procollagenase-1 (matrix metalloproteinase-1) interaction (2001), J. Biol. Chem., 276, 29375-29381.
[Fujisawa 2002] Fujisawa, T.; Odake, S.; Ogawa, Y.; Yasuda, J.; Morikawa, T. Sulfur based inhibitors of matrix metalloproteinase-1 (2002), Pept. Sci., 38, 171-174.
[Lin 1991] Lin, T.Y.; Kuo, D.W. Inactivation of human fibroblast collagenase by chloroacetyl N-hydroxypeptide derivatives (1991), J. Enzyme Inhib., 5, 33-40.
[Galardy 1992] Galardy, R.E.; Grobelny, D.; Kortylewicz, Z.P.; Poncz, L. Inhibition of human skin fibroblast collagenase by phosphorus-containing peptides (1992), Matrix Suppl., 1, 259-262.
[Lateef 2004] Lateef, H.; Stevens, M.J.; Varani, J. All-trans-retinoic acid suppresses matrix metalloproteinase activity and increases collagen synthesis in diabetic human skin in organ culture (2004), Am. J. Pathol., 165, 167-174.
[Limb 2005] Limb, G.A.; Matter, K.; Murphy, G.; Cambrey, A.D.; Bishop, P.N.; Morris, G.E.; Khaw, P.T. Matrix metalloproteinase-1 associates with intracellular organelles and confers resistance to lamin A/C degradation during apoptosis (2005), Am. J. Pathol., 166, 1555-1563.
[Cardillo 2006] Cardillo, M.R.; Di Silverio, F.; Gentile, V. Quantitative immunohistochemical and in situ hybridization analysis of metalloproteinases in prostate cancer (2006), Anticancer Res., 26, 973-982.
[Akiba 2006] Akiba, S.; Kumazawa, S.; Yamaguchi, H.; Hontani, N.; Matsumoto, T.; Ikeda, T.; Oka, M.; Sato, T. Acceleration of matrix metalloproteinase-1 production and activation of platelet-derived growth factor receptor beta in human coronary smooth muscle cells by oxidized LDL and 4-hydroxynonenal (2006), Biochim. Biophys. Acta, 1763, 797-804.
[Ramos 2004] Ramos, M.C.; Steinbrenner, H.; Stuhlmann, D.; Sies, H.; Brenneisen, P. Induction of MMP-10 and MMP-1 in a squamous cell carcinoma cell line by ultraviolet radiation (2004), Biol. Chem., 385, 75-86.
[Fujiwara 2005] Fujiwara, M.; Muragaki, Y.; Ooshima, A. Keloid-derived fibroblasts show increased secretion of factors involved in collagen turnover and depend on matrix metalloproteinase for migration (2005), Br. J. Dermatol., 153, 295-300.
[Bae 2005] Bae, J.T.; Sim, G.S.; Lee, D.H.; Lee, B.C.; Pyo, H.B.; Choe, T.B.; Yun, J.W. Production of exopolysaccharide from mycelial culture of Grifola frondosa and its inhibitory effect on matrix metalloproteinase-1 expression in UV-irradiated human dermal fibroblasts (2005), FEMS Microbiol. Lett., 251, 347-354.
[Baba 2004] Baba, M.; Itoh, K.; Tatsuta, M. Glycine-extended gastrin induces matrix metalloproteinase-1- and -3-mediated invasion of human colon cancer cells through type I collagen gel and Matrigel (2004), Int. J. Cancer, 111, 23-31.
[Huntington 2004] Huntington, J.T.; Shields, J.M.; Der, C.J.; Wyatt, C.A.; Benbow, U.; Slingluff, C.L.; Brinckerhoff, C.E. Overexpression of collagenase 1 (MMP-1) is mediated by the ERK pathway in invasive melanoma cells: role of BRAF mutation and fibroblast growth factor signaling (2004), J. Biol. Chem., 279, 33168-33176.
[Wenk 2004] Wenk, J.; Schueller, J.; Hinrichs, C.; Syrovets, T.; Azoitei, N.; Podda, M.; Wlaschek, M.; Brenneisen, P.; Schneider, L.A.; Sabiwalsky, A.; Peters, T.; Sulyok, S.; Dissemond, J.; Schauen, M.; Krieg, T.; Wirth, T.; Simmet, T.; Scharffetter-Kochanek, K. Overexpression of phospholipid-hydroperoxide glutathione peroxidase in human dermal fibroblasts abrogates UVA irradiation-induced expression of interstitial collagenase/matrix metalloproteinase-1 by suppression of phosphatidylcholine hydroperoxide-mediated NFkappaB activation and interleukin-6 release (2004), J. Biol. Chem., 279, 45634-45642.
[Salmela 2004] Salmela, M.T.; Pender, S.L.; Karjalainen-Lindsberg, M.L.; Puolakkainen, P.; Macdonald, T.T.; Saarialho-Kere, U. Collagenase-1 (MMP-1), matrilysin-1 (MMP-7), and stromelysin-2 (MMP-10) are expressed by migrating enterocytes during intestinal wound healing (2004), Scand. J. Gastroenterol., 39, 1095-1104.
[Tucker 2008] Tucker, L.A.; Zhang, Q.; Sheppard, G.S.; Lou, P.; Jiang, F.; McKeegan, E.; Lesniewski, R.; Davidsen, S.K.; Bell, R.L.; Wang, J. Ectopic expression of methionine aminopeptidase-2 causes cell transformation and stimulates proliferation (2008), Oncogene, 2008, 1-10.
[Shibayama 2008] Shibayama, H.; Hisama, M.; Matsuda, S.; Ohtsuki, M.; Iwaki, M. Effect of a novel ascorbic derivative, disodium isostearyl 2-O-L-ascorbyl phosphate on human dermal fibroblasts: increased collagen synthesis and inhibition of MMP-1 (2008), Biol. Pharm. Bull., 31, 563-568.
[Blackburn 2007] Blackburn, J.S.; Rhodes, C.H.; Coon, C.I.; Brinckerhoff, C.E. RNA interference inhibition of matrix metalloproteinase-1 prevents melanoma metastasis by reducing tumor collagenase activity and angiogenesis (2007), Cancer Res., 67, 10849-10858.
[Ramos 2007] Ramos, C.; Montano, M.; Cisneros, J.; Sommer, B.; Delgado, J.; Gonzalez-Avila, G. Substance P up-regulates matrix metalloproteinase-1 and down-regulates collagen in human lung fibroblast (2007), Exp. Lung Res., 33, 151-167.
[Fineschi 2006] Fineschi, S.; Reith, W.; Guerne, P.A.; Dayer, J.; Chizzolini, C. Proteasome blockade exerts an antifibrotic activity by coordinately down-regulating type I collagen and tissue inhibitor of metalloproteinase-1 and up-regulating metalloproteinase-1 production in human dermal fibroblasts (2006), FASEB J., 20, 562-564.
[Poulalhon 2006] Poulalhon, N.; Farge, D.; Roos, N.; Tacheau, C.; Neuzillet, C.; Michel, L.; Mauviel, A.; Verrecchia, F. Modulation of collagen and MMP-1 gene expression in fibroblasts by the immunosuppressive drug rapamycin. A direct role as an antifibrotic agent? (2006), J. Biol. Chem., 281, 33045-33052.
[Shim 2008] Shim, J.S.; Kwon, Y.Y.; Hwang, J.K. The effects of panduratin A isolated from Kaempferia pandurata on the expression of matrix metalloproteinase-1 and type-1 procollagen in human skin fibroblasts (2008), Planta Med., 74, 239-244.
[Leonardi 2009] Leonardi, A.; Sathe, S.; Bortolotti, M.; Beaton, A.; Sack, R. Cytokines, matrix metalloproteases, angiogenic and growth factors in tears of normal subjects and vernal keratoconjunctivitis patients (2009), Allergy, 64, 710-717.
[Nareika 2009] Nareika, A.; Sundararaj, K.P.; Im, Y.B.; Game, B.A.; Lopes-Virella, M.F.; Huang, Y. High glucose and interferon gamma synergistically stimulate MMP-1 expression in U937 macrophages by increasing transcription factor STAT1 activity (2009), Atherosclerosis, 202, 363-371.
[Cokakli 2009] Cokakli, M.; Erdal, E.; Nart, D.; Yilmaz, F.; Sagol, O.; Kilic, M.; Karademir, S.; Atabey, N. Differential expression of Caveolin-1 in hepatocellular carcinoma: correlation with differentiation state, motility and invasion (2009), BMC Cancer, 9, 65.
[Lan 2009] Lan, C.C.; Wu, C.S.; Kuo, H.Y.; Huang, S.M.; Chen, G.S. Hyperglycaemic conditions hamper keratinocyte locomotion via sequential inhibition of distinct pathways: new insights on poor wound closure in patients with diabetes (2009), Br. J. Dermatol., 160, 1206-1214.
[Kim 2009] Kim, D.H.; Kim, J.H.; Kim, E.H.; Na, H.K.; Cha, Y.N.; Chung, J.H.; Surh, Y.J. 15-Deoxy-DELTA12,14-prostaglandin J2 upregulates the expression of heme oxygenase-1 and subsequently matrix metalloproteinase-1 in human breast cancer cells: possible roles of iron and ROS (2009), Carcinogenesis, 30, 645-654.
[Adley 2009] Adley, B.P.; Gleason, K.J.; Yang, X.J.; Stack, M.S. Expression of membrane type 1 matrix metalloproteinase (MMP-14) in epithelial ovarian cancer: high level expression in clear cell carcinoma (2009), Gynecol. Oncol., 112, 319-324.
[Bertini 2009] Bertini, I.; Fragai, M.; Luchinat, C.; Melikian, M.; Mylonas, E.; Sarti, N.; Svergun, D.I. Interdomain flexibility in full-length matrix metalloproteinase-1 (MMP-1) (2009), J. Biol. Chem., 284, 12821-12828.
[Berry 2009] Berry, C.C.; Shelton, J.C.; Lee, D.A. Cell-generated forces influence the viability, metabolism and mechanical properties of fibroblast-seeded collagen gel constructs (2009), J. Tissue Eng. Regen. Med., 3, 43-53.
[Packard 2009] Packard, B.Z.; Artym, V.V.; Komoriya, A.; Yamada, K.M. Direct visualization of protease activity on cells migrating in three-dimensions (2009), Matrix Biol., 28, 3-10.
[Beidler 2009] Beidler, S.K.; Douillet, C.D.; Berndt, D.F.; Keagy, B.A.; Rich, P.B.; Marston, W.A. Multiplexed analysis of matrix metalloproteinases in leg ulcer tissue of patients with chronic venous insufficiency before and after compression therapy (2009), Wound Repair Regen., 16, 642-648.
[Almaani 2009] Almaani, N.; Liu, L.; Harrison, N.; Tanaka, A.; Lai-Cheong, J.; Mellerio, J.E.; McGrath, J.A. New glycine substitution mutations in type VII collagen underlying epidermolysis bullosa pruriginosa but the phenotype is not explained by a common polymorphism in the matrix metalloproteinase-1 gene promoter (2009), Acta Derm. Venereol., 89, 6-11.
[Pietruska 2009] Pietruska, M.; Pietruski, J.; Skurska, A.; Bernaczyk, A.; Zak, J.; Zelazowska, B.; Dolinska, E.; Paniczko-Drezek, A.; Wysocka, J. Assessment of aprotinin influence on periodontal clinical status and matrix metalloproteinases 1, 2 and their tissue inhibitors saliva concentrations in patients with chronic periodontitis (2009), Adv. Med. Sci., 54, 239-246.
[Genevay 2009] Genevay, S.; Finckh, A.; Mezin, F.; Tessitore, E.; Guerne, P.A. Influence of cytokine inhibitors on concentration and activity of MMP-1 and MMP-3 in disc herniation (2009), Arthritis Res. Ther., 11, R169.
[Goffin 2010] Goffin, L.; Seguin-Estevez, Q.; Alvarez, M.; Reith, W.; Chizzolini, C. Transcriptional regulation of matrix metalloproteinase-1 and collagen 1A2 explains the anti-fibrotic effect exerted by proteasome inhibition in human dermal fibroblasts (2010), Arthritis Res. Ther., 12, R73.
[Igata 2010] Igata, T.; Jinnin, M.; Makino, T.; Moriya, C.; Muchemwa, F.C.; Ishihara, T.; Ihn, H. Up-regulated type I collagen expression by the inhibition of Rac1 signaling pathway in human dermal fibroblasts (2010), Biochem. Biophys. Res. Commun., 393, 101-105.
[Yen 2009] Yen, C.Y.; Chen, C.H.; Chang, C.H.; Tseng, H.F.; Liu, S.Y.; Chuang, L.Y.; Wen, C.H.; Chang, H.W. Matrix metalloproteinases (MMP) 1 and MMP10 but not MMP12 are potential oral cancer markers (2009), Biomarkers, 14, 244-249.
[Liu 2009a] Liu, X.; Yu, J.; Jiang, L.; Wang, A.; Shi, F.; Ye, H.; Zhou, X. MicroRNA-222 regulates cell invasion by targeting matrix metalloproteinase 1 (MMP1) and manganese superoxide dismutase 2 (SOD2) in tongue squamous cell carcinoma cell lines (2009), Cancer Genomics Proteomics, 6, 131-139.
[Wilkins-Port 2009] Wilkins-Port, C.E.; Ye, Q.; Mazurkiewicz, J.E.; Higgins, P.J. TGF-beta1 + EGF-initiated invasive potential in transformed human keratinocytes is coupled to a plasmin/MMP-10/MMP-1-dependent collagen remodeling axis: role for PAI-1 (2009), Cancer Res., 69, 4081-4091.
[Friese 2009] Friese, R.S.; Rao, F.; Khandrika, S.; Thomas, B.; Ziegler, M.G.; Schmid-Schoenbein, G.W.; OConnor, D.T. Matrix metalloproteinases: discrete elevations in essential hypertension and hypertensive end-stage renal disease (2009), Clin. Exp. Hypertens., 31, 521-533.
[Soumetz 2009] Soumetz, F.C.; Pastorino, L.; Ruggiero, C. Development of a piezoelectric immunosensor for matrix metalloproteinase-1 detection (2009), Conf. Proc. IEEE Eng. Med. Biol. Soc., 2009, 2775-2778.
[Cao 2010] Cao, Z.; Li, C.; Zhu, G. Inhibitory effects of baicalin on IL-1beta-induced MMP-1/TIMP-1 and its stimulated effect on collagen-I production in human periodontal ligament cells (2010), Eur. J. Pharmacol., 641, 1-6.
[Lee 2009] Lee, Y.; Kim, H.; Kim, S.; Kim, K.H.; Chung, J.H. Activation of toll-like receptors 2, 3 or 5 induces matrix metalloproteinase-1 and -9 expression with the involvement of MAPKs and NF-kappaB in human epidermal keratinocytes (2009), Exp. Dermatol., 19, e44-e49.
[Yoneda 2010] Yoneda, M.; Hirokawa, Y.; Ohashi, A.; Uchida, K.; Kami, D.; Watanabe, M.; Yokoi, T.; Shiraishi, T.; Wakusawa, S. RhoB enhances migration and MMP1 expression of prostate cancer DU145 (2010), Exp. Mol. Pathol., 88, 90-95.
[Bauer 2009] Bauer, J.; Huy, C.; Brenmoehl, J.; Obermeier, F.; Bock, J. Matrix metalloproteinase-1 expression induced by IL-1beta requires acid sphingomyelinase (2009), FEBS Lett., 583, 915-920.
[Guise 2009] Guise, T.A. Breaking down bone: new insight into site-specific mechanisms of breast cancer osteolysis mediated by metalloproteinases (2009), GENES DEV., 23, 2117-2123.
[Yang 2009b] Yang, B.; Ji, C.; Kang, J.; Chen, W.; Bi, Z.; Wan, Y. Trans-Zeatin inhibits UVB-induced matrix metalloproteinase-1 expression via MAP kinase signaling in human skin fibroblasts (2009), Int. J. Mol. Med., 23, 555-560.
[Struewing 2009] Struewing, I.T.; Durham, S.N.; Barnett, C.D.; Mao, C.D. Enhanced endothelial cell senescence by lithium-induced matrix metalloproteinase-1 expression (2009), J. Biol. Chem., 284, 17595-17606.
[Li 2010] Li, Y.; Samuvel, D.; Sundararaj, K.; Lopes-Virella, M.; Huang, Y. IL-6 and high glucose synergistically upregulate MMP-1 expression by U937 mononuclear phagocytes via ERK1/2 and JNK pathways and c-Jun (2010), J. Cell. Biochem., 110, 248-259.
[Rand 2009] Rand, L.; Green, J.A.; Saraiva, L.; Friedland, J.S.; Elkington, P.T. Matrix metalloproteinase-1 is regulated in tuberculosis by a p38 MAPK-dependent, p-aminosalicylic acid-sensitive signaling cascade (2009), J. Immunol., 182, 5865-5872.
[Green 2010] Green, J.A.; Elkington, P.T.; Pennington, C.J.; Roncaroli, F.; Dholakia, S.; Moores, R.C.; Bullen, A.; Porter, J.C.; Agranoff, D.; Edwards, D.R.; Friedland, J.S. Mycobacterium tuberculosis upregulates microglial matrix metalloproteinase-1 and -3 expression and secretion via NF-kappaB- and activator protein-1-dependent monocyte networks (2010), J. Immunol., 184, 6492-6503.
[Kaner 2009] Kaner, R.J.; Santiago, F.; Crystal, R.G. Up-regulation of alveolar macrophage matrix metalloproteinases in HIV1(+) smokers with early emphysema (2009), J. Leukoc. Biol., 86, 913-922.
[Shim 2009] Shim, J.S.; Choi, E.J.; Lee, C.W.; Kim, H.S.; Hwang, J.K. Matrix metalloproteinase-1 inhibitory activity of Kaempferia pandurata Roxb (2009), J. Med. Food, 12, 601-607.
[Moon 2009] Moon, H.J.; Park, K.S.; Ku, M.J.; Lee, M.S.; Jeong, S.H.; Imbs, T.I.; Zvyagintseva, T.N.; Ermakova, S.P.; Lee, Y.H. Effect of Costaria costata fucoidan on expression of matrix metalloproteinase-1 promoter, mRNA, and protein (2009), J. Nat. Prod., 72, 1731-1734.
[Zeldich 2010] Zeldich, E.; Koren, R.; Dard, M.; Weinberg, E.; Weinreb, M.; Nemcovsky, C.E. Enamel matrix derivative induces the expression of tissue inhibitor of matrix metalloproteinase-3 in human gingival fibroblasts via extracellular signal-regulated kinase (2010), J. Periodontal Res., 45, 200-206.
[Mun 2009] Mun, S.H.; Kim, H.S.; Kim, J.W.; Ko, N.Y.; Kim, D.K.; Lee, B.Y.; Kim, B.; Won, H.S.; Shin, H.S.; Han, J.W.; Lee, H.Y.; Kim, Y.M.; Choi, W.S. Oral administration of curcumin suppresses production of matrix metalloproteinase (MMP)-1 and MMP-3 to ameliorate collagen-induced arthritis: inhibition of the PKCdelta/JNK/c-Jun pathway (2009), J. Pharmacol. Sci., 111, 13-21.
[Cuadrado 2009] Cuadrado, E.; Rosell, A.; Penalba, A.; Slevin, M.; Alvarez-Sabin, J.; Ortega-Aznar, A.; Montaner, J. Vascular MMP-9/TIMP-2 and neuronal MMP-10 up-regulation in human brain after stroke: a combined laser microdissection and protein array study (2009), J. Proteome Res., 8, 3191-3197.
[Williams 2009] Williams, K.E.; Olsen, D.R. Matrix metalloproteinase-1 cleavage site recognition and binding in full-length human type III collagen (2009), Matrix Biol., 28, 373-379.
[Wang 2009] Wang, Y.D.; Tan, X.Y.; Zhang, K. Correlation of plasma MMP-1 and TIMP-1 levels and the colonic mucosa expressions in patients with ulcerative colitis (2009), Mediators Inflamm., 2009, 275072.
[Sun 2010] Sun, X.; Wei, L.; Chen, Q.; Terek, R. CXCR4/SDF1 mediate hypoxia induced chondrosarcoma cell invasion through ERK signaling and increased MMP1 expression (2010), Mol. Cancer, 9, 17.
[Liu 2009b] Liu, Q.; Loo, W.T.; Sze, S.C.; Tong, Y. Curcumin inhibits cell proliferation of MDA-MB-231 and BT-483 breast cancer cells mediated by down-regulation of NFkappaB, cyclinD and MMP-1 transcription (2009), Phytomedicine, 16, 916-922.
[Lian 2010] Lian, I.A.; Toft, J.H.; Olsen, G.D.; Langaas, M.; Bjorge, L.; Eide, I.P.; Bordahl, P.E.; Austgulen, R. Matrix metalloproteinase 1 in pre-eclampsia and fetal growth restriction: reduced gene expression in decidual tissue and protein expression in extravillous trophoblasts (2010), Placenta, 31, 516-520.
[Rowe 2011] Rowe, R.G.; Keena, D.; Sabeh, F.; Willis, A.L.; Weiss, S.J. Pulmonary fibroblasts mobilize the membrane-tethered matrix metalloprotease, MT1-MMP, to destructively remodel and invade interstitial type I collagen barriers (2011), Am. J. Physiol. Lung Cell Mol. Physiol., 301, L683-L692.
[Cho 2010] Cho, J.W.; Cho, S.Y.; Lee, S.R.; Lee, K.S. Onion extract and quercetin induce matrix metalloproteinase-1 in vitro and in vivo (2010), Int. J. Mol. Med., 25, 347-352.
[Xia 2013] Xia, W.; Hammerberg, C.; Li, Y.; He, T.; Quan, T.; Voorhees, J.J.; Fisher, G.J. Expression of catalytically active matrix metalloproteinase-1 in dermal fibroblasts induces collagen fragmentation and functional alterations that resemble aged human skin (2013), Aging Cell, 12, 661-671.
[Kim 2015] Kim, H.H.; Kim, D.H.; Oh, M.H.; Park, K.J.; Heo, J.H.; Lee, M.W. Inhibition of matrix metalloproteinase-1 and type-I procollagen expression by phenolic compounds isolated from the leaves of Quercus mongolica in ultraviolet-irradiated human fibroblast cells (2015), Arch. Pharm. Res., 38, 11-17.
[Nguyen 2013] Nguyen, T.T.; Moon, Y.H.; Ryu, Y.B.; Kim, Y.M.; Nam, S.H.; Kim, M.S.; Kimura, A.; Kim, D. The influence of flavonoid compounds on the in vitro inhibition study of a human fibroblast collagenase catalytic domain expressed in E. coli (2013), Enzyme Microb. Technol., 52, 26-31.
[Lu 2013] Lu, W.; Zhu, J.; Zou, S.; Li, X.; Huang, J. The efficient expression of human fibroblast collagenase in Escherichia coli and the discovery of flavonoid inhibitors (2013), J. Enzyme Inhib. Med. Chem., 28, 741-746.
[Nabai 2015] Nabai, L.; Kilani, R.T.; Aminuddin, F.; Li, Y.; Ghahary, A. Methotrexate modulates the expression of MMP-1 and type 1 collagen in dermal fibroblast (2015), Mol. Cell. Biochem., 409, 213-224 .
[Chen 2015] Chen, B.; Li, R.; Yan, N.; Chen, G.; Qian, W.; Jiang, H.L.; Ji, C.; Bi, Z.G. Astragaloside IV controls collagen reduction in photoaging skin by improving transforming growth factor-beta/Smad signaling suppression and inhibiting matrix metalloproteinase-1 (2015), Mol. Med. Rep., 11, 3344-3348 .
[Solomonov 2016] Solomonov, I.; Zehorai, E.; Talmi-Frank, D.; Wolf, S.G.; Shainskaya, A.; Zhuravlev, A.; Kartvelishvily, E.; Visse, R.; Levin, Y.; Kampf, N.; Jaitin, D.A.; David, E.; Amit, I.; Nagase, H.; Sagi, I. Distinct biological events generated by ECM proteolysis by two homologous collagenases (2016), Proc. Natl. Acad. Sci. USA, 113, 10884-10889 .